# Glycerol-3-phosphate dehydrogenase [NAD+], cytoplasmic (gene GPD1, UniProt Q5EA88, BMDBP00931) (part 19 of 47)

Organism: Bos taurus

## Pathways
De Novo Triacylglycerol Biosynthesis TG(14:0/20:3(5Z,8Z,11Z)/22:0) (SMP0072987); De Novo Triacylglycerol Biosynthesis TG(14:0/20:3(5Z,8Z,11Z)/22:1(13Z)) (SMP0072988); De Novo Triacylglycerol Biosynthesis TG(14:0/20:3(5Z,8Z,11Z)/22:2(13Z,16Z)) (SMP0072989); De Novo Triacylglycerol Biosynthesis TG(14:0/20:3(5Z,8Z,11Z)/22:4(7Z,10Z,13Z,16Z)) (SMP0072990); De Novo Triacylglycerol Biosynthesis TG(14:0/20:3(5Z,8Z,11Z)/22:5(4Z,7Z,10Z,13Z,16Z)) (SMP0072991); De Novo Triacylglycerol Biosynthesis TG(14:0/20:3(5Z,8Z,11Z)/22:5(7Z,10Z,13Z,16Z,19Z)) (SMP0072992); De Novo Triacylglycerol Biosynthesis TG(14:0/20:3(5Z,8Z,11Z)/22:6(4Z,7Z,10Z,13Z,16Z,19Z)) (SMP0072993); De Novo Triacylglycerol Biosynthesis TG(14:0/20:3(5Z,8Z,11Z)/24:0) (SMP0072994); De Novo Triacylglycerol Biosynthesis TG(14:0/20:3(5Z,8Z,11Z)/24:1(15Z)) (SMP0072995); De Novo Triacylglycerol Biosynthesis TG(14:0/20:3(8Z,11Z,14Z)/20:3(8Z,11Z,14Z)) (SMP0072996); De Novo Triacylglycerol Biosynthesis TG(14:0/20:3(8Z,11Z,14Z)/20:4(5Z,8Z,11Z,14Z)) (SMP0072997); De Novo Triacylglycerol Biosynthesis TG(14:0/20:3(8Z,11Z,14Z)/20:4(8Z,11Z,14Z,17Z)) (SMP0072998); De Novo Triacylglycerol Biosynthesis TG(14:0/20:3(8Z,11Z,14Z)/20:5(5Z,8Z,11Z,14Z,17Z)) (SMP0072999); De Novo Triacylglycerol Biosynthesis TG(14:0/20:3(8Z,11Z,14Z)/22:0) (SMP0073000); De Novo Triacylglycerol Biosynthesis TG(14:0/20:3(8Z,11Z,14Z)/22:1(13Z)) (SMP0073001); De Novo Triacylglycerol Biosynthesis TG(14:0/20:3(8Z,11Z,14Z)/22:2(13Z,16Z)) (SMP0073002); De Novo Triacylglycerol Biosynthesis TG(14:0/20:3(8Z,11Z,14Z)/22:4(7Z,10Z,13Z,16Z)) (SMP0073003); De Novo Triacylglycerol Biosynthesis TG(14:0/20:3(8Z,11Z,14Z)/22:5(4Z,7Z,10Z,13Z,16Z)) (SMP0073004); De Novo Triacylglycerol Biosynthesis TG(14:0/20:3(8Z,11Z,14Z)/22:5(7Z,10Z,13Z,16Z,19Z)) (SMP0073005); De Novo Triacylglycerol Biosynthesis TG(14:0/20:3(8Z,11Z,14Z)/22:6(4Z,7Z,10Z,13Z,16Z,19Z)) (SMP0073006); De Novo Triacylglycerol Biosynthesis TG(14:0/20:3(8Z,11Z,14Z)/24:0) (SMP0073007); De Novo Triacylglycerol Biosynthesis TG(14:0/20:3(8Z,11Z,14Z)/24:1(15Z)) (SMP0073008); De Novo Triacylglycerol Biosynthesis TG(14:0/20:4(5Z,8Z,11Z,14Z)/20:4(5Z,8Z,11Z,14Z)) (SMP0073009); De Novo Triacylglycerol Biosynthesis TG(14:0/20:4(5Z,8Z,11Z,14Z)/20:4(8Z,11Z,14Z,17Z)) (SMP0073010); De Novo Triacylglycerol Biosynthesis TG(14:0/20:4(5Z,8Z,11Z,14Z)/20:5(5Z,8Z,11Z,14Z,17Z)) (SMP0073011); De Novo Triacylglycerol Biosynthesis TG(14:0/20:4(5Z,8Z,11Z,14Z)/22:0) (SMP0073012); De Novo Triacylglycerol Biosynthesis TG(14:0/20:4(5Z,8Z,11Z,14Z)/22:1(13Z)) (SMP0073013); De Novo Triacylglycerol Biosynthesis TG(14:0/20:4(5Z,8Z,11Z,14Z)/22:2(13Z,16Z)) (SMP0073014); De Novo Triacylglycerol Biosynthesis TG(14:0/20:4(5Z,8Z,11Z,14Z)/22:4(7Z,10Z,13Z,16Z)) (SMP0073015); De Novo Triacylglycerol Biosynthesis TG(14:0/20:4(5Z,8Z,11Z,14Z)/22:5(4Z,7Z,10Z,13Z,16Z)) (SMP0073016); De Novo Triacylglycerol Biosynthesis TG(14:0/20:4(5Z,8Z,11Z,14Z)/22:5(7Z,10Z,13Z,16Z,19Z)) (SMP0073017); De Novo Triacylglycerol Biosynthesis TG(14:0/20:4(5Z,8Z,11Z,14Z)/22:6(4Z,7Z,10Z,13Z,16Z,19Z)) (SMP0073018); De Novo Triacylglycerol Biosynthesis TG(14:0/20:4(5Z,8Z,11Z,14Z)/24:0) (SMP0073019); De Novo Triacylglycerol Biosynthesis TG(14:0/20:4(5Z,8Z,11Z,14Z)/24:1(15Z)) (SMP0073020); De Novo Triacylglycerol Biosynthesis TG(14:0/20:4(8Z,11Z,14Z,17Z)/20:4(8Z,11Z,14Z,17Z)) (SMP0073021); De Novo Triacylglycerol Biosynthesis TG(14:0/20:4(8Z,11Z,14Z,17Z)/20:5(5Z,8Z,11Z,14Z,17Z)) (SMP0073022); De Novo Triacylglycerol Biosynthesis TG(14:0/20:4(8Z,11Z,14Z,17Z)/22:0) (SMP0073023); De Novo Triacylglycerol Biosynthesis TG(14:0/20:4(8Z,11Z,14Z,17Z)/22:1(13Z)) (SMP0073024); De Novo Triacylglycerol Biosynthesis TG(14:0/20:4(8Z,11Z,14Z,17Z)/22:2(13Z,16Z)) (SMP0073025); De Novo Triacylglycerol Biosynthesis TG(14:0/20:4(8Z,11Z,14Z,17Z)/22:4(7Z,10Z,13Z,16Z)) (SMP0073026); De Novo Triacylglycerol Biosynthesis TG(14:0/20:4(8Z,11Z,14Z,17Z)/22:5(4Z,7Z,10Z,13Z,16Z)) (SMP0073027); De Novo Triacylglycerol Biosynthesis TG(14:0/20:4(8Z,11Z,14Z,17Z)/22:5(7Z,10Z,13Z,16Z,19Z)) (SMP0073028); De Novo Triacylglycerol Biosynthesis TG(14:0/20:4(8Z,11Z,14Z,17Z)/22:6(4Z,7Z,10Z,13Z,16Z,19Z)) (SMP0073029); De Novo Triacylglycerol Biosynthesis TG(14:0/20:4(8Z,11Z,14Z,17Z)/24:0) (SMP0073030); De Novo Triacylglycerol Biosynthesis TG(14:0/20:4(8Z,11Z,14Z,17Z)/24:1(15Z)) (SMP0073031); De Novo Triacylglycerol Biosynthesis TG(14:0/20:5(5Z,8Z,11Z,14Z,17Z)/20:5(5Z,8Z,11Z,14Z,17Z)) (SMP0073032); De Novo Triacylglycerol Biosynthesis TG(14:0/20:5(5Z,8Z,11Z,14Z,17Z)/22:0) (SMP0073033); De Novo Triacylglycerol Biosynthesis TG(14:0/20:5(5Z,8Z,11Z,14Z,17Z)/22:1(13Z)) (SMP0073034); De Novo Triacylglycerol Biosynthesis TG(14:0/20:5(5Z,8Z,11Z,14Z,17Z)/22:2(13Z,16Z)) (SMP0073035); De Novo Triacylglycerol Biosynthesis TG(14:0/20:5(5Z,8Z,11Z,14Z,17Z)/22:4(7Z,10Z,13Z,16Z)) (SMP0073036); De Novo Triacylglycerol Biosynthesis TG(14:0/20:5(5Z,8Z,11Z,14Z,17Z)/22:5(4Z,7Z,10Z,13Z,16Z)) (SMP0073037); De Novo Triacylglycerol Biosynthesis TG(14:0/20:5(5Z,8Z,11Z,14Z,17Z)/22:5(7Z,10Z,13Z,16Z,19Z)) (SMP0073038); De Novo Triacylglycerol Biosynthesis TG(14:0/20:5(5Z,8Z,11Z,14Z,17Z)/22:6(4Z,7Z,10Z,13Z,16Z,19Z)) (SMP0073039); De Novo Triacylglycerol Biosynthesis TG(14:0/20:5(5Z,8Z,11Z,14Z,17Z)/24:0) (SMP0073040); De Novo Triacylglycerol Biosynthesis TG(14:0/20:5(5Z,8Z,11Z,14Z,17Z)/24:1(15Z)) (SMP0073041); De Novo Triacylglycerol Biosynthesis TG(14:0/22:0/22:0) (SMP0073042); De Novo Triacylglycerol Biosynthesis TG(14:0/22:0/22:1(13Z)) (SMP0073043); De Novo Triacylglycerol Biosynthesis TG(14:0/22:0/22:2(13Z,16Z)) (SMP0073044); De Novo Triacylglycerol Biosynthesis TG(14:0/22:0/22:4(7Z,10Z,13Z,16Z)) (SMP0073045); De Novo Triacylglycerol Biosynthesis TG(14:0/22:0/22:5(4Z,7Z,10Z,13Z,16Z)) (SMP0073046); De Novo Triacylglycerol Biosynthesis TG(14:0/22:0/22:5(7Z,10Z,13Z,16Z,19Z)) (SMP0073047); De Novo Triacylglycerol Biosynthesis TG(14:0/22:0/22:6(4Z,7Z,10Z,13Z,16Z,19Z)) (SMP0073048); De Novo Triacylglycerol Biosynthesis TG(14:0/22:0/24:0) (SMP0073049); De Novo Triacylglycerol Biosynthesis TG(14:0/22:0/24:1(15Z)) (SMP0073050); De Novo Triacylglycerol Biosynthesis TG(14:0/22:1(13Z)/22:1(13Z)) (SMP0073051); De Novo Triacylglycerol Biosynthesis TG(14:0/22:1(13Z)/22:2(13Z,16Z)) (SMP0073052); De Novo Triacylglycerol Biosynthesis TG(14:0/22:1(13Z)/22:4(7Z,10Z,13Z,16Z)) (SMP0073053); De Novo Triacylglycerol Biosynthesis TG(14:0/22:1(13Z)/22:5(4Z,7Z,10Z,13Z,16Z)) (SMP0073054); De Novo Triacylglycerol Biosynthesis TG(14:0/22:1(13Z)/22:5(7Z,10Z,13Z,16Z,19Z)) (SMP0073055); De Novo Triacylglycerol Biosynthesis TG(14:0/22:1(13Z)/22:6(4Z,7Z,10Z,13Z,16Z,19Z)) (SMP0073056); De Novo Triacylglycerol Biosynthesis TG(14:0/22:1(13Z)/24:0) (SMP0073057); De Novo Triacylglycerol Biosynthesis TG(14:0/22:1(13Z)/24:1(15Z)) (SMP0073058); De Novo Triacylglycerol Biosynthesis TG(14:0/22:2(13Z,16Z)/22:2(13Z,16Z)) (SMP0073059); De Novo Triacylglycerol Biosynthesis TG(14:0/22:2(13Z,16Z)/22:4(7Z,10Z,13Z,16Z)) (SMP0073060); De Novo Triacylglycerol Biosynthesis TG(14:0/22:2(13Z,16Z)/22:5(4Z,7Z,10Z,13Z,16Z)) (SMP0073061); De Novo Triacylglycerol Biosynthesis TG(14:0/22:2(13Z,16Z)/22:5(7Z,10Z,13Z,16Z,19Z)) (SMP0073062); De Novo Triacylglycerol Biosynthesis TG(14:0/22:2(13Z,16Z)/22:6(4Z,7Z,10Z,13Z,16Z,19Z)) (SMP0073063); De Novo Triacylglycerol Biosynthesis TG(14:0/22:2(13Z,16Z)/24:0) (SMP0073064); De Novo Triacylglycerol Biosynthesis TG(14:0/22:2(13Z,16Z)/24:1(15Z)) (SMP0073065); De Novo Triacylglycerol Biosynthesis TG(14:0/22:4(7Z,10Z,13Z,16Z)/22:4(7Z,10Z,13Z,16Z)) (SMP0073066); De Novo Triacylglycerol Biosynthesis TG(14:0/22:4(7Z,10Z,13Z,16Z)/22:5(4Z,7Z,10Z,13Z,16Z)) (SMP0073067); De Novo Triacylglycerol Biosynthesis TG(14:0/22:4(7Z,10Z,13Z,16Z)/22:5(7Z,10Z,13Z,16Z,19Z)) (SMP0073068); De Novo Triacylglycerol Biosynthesis TG(14:0/22:4(7Z,10Z,13Z,16Z)/22:6(4Z,7Z,10Z,13Z,16Z,19Z)) (SMP0073069); De Novo Triacylglycerol Biosynthesis TG(14:0/22:4(7Z,10Z,13Z,16Z)/24:0) (SMP0073070); De Novo Triacylglycerol Biosynthesis TG(14:0/22:4(7Z,10Z,13Z,16Z)/24:1(15Z)) (SMP0073071); De Novo Triacylglycerol Biosynthesis TG(14:0/22:5(4Z,7Z,10Z,13Z,16Z)/22:5(4Z,7Z,10Z,13Z,16Z)) (SMP0073072); De Novo Triacylglycerol Biosynthesis TG(14:0/22:5(4Z,7Z,10Z,13Z,16Z)/22:5(7Z,10Z,13Z,16Z,19Z)) (SMP0073073); De Novo Triacylglycerol Biosynthesis TG(14:0/22:5(4Z,7Z,10Z,13Z,16Z)/22:6(4Z,7Z,10Z,13Z,16Z,19Z)) (SMP0073074); De Novo Triacylglycerol Biosynthesis TG(14:0/22:5(4Z,7Z,10Z,13Z,16Z)/24:0) (SMP0073075); De Novo Triacylglycerol Biosynthesis TG(14:0/22:5(4Z,7Z,10Z,13Z,16Z)/24:1(15Z)) (SMP0073076); De Novo Triacylglycerol Biosynthesis TG(14:0/22:5(7Z,10Z,13Z,16Z,19Z)/22:5(7Z,10Z,13Z,16Z,19Z)) (SMP0073077); De Novo Triacylglycerol Biosynthesis TG(14:0/22:5(7Z,10Z,13Z,16Z,19Z)/22:6(4Z,7Z,10Z,13Z,16Z,19Z)) (SMP0073078); De Novo Triacylglycerol Biosynthesis TG(14:0/22:5(7Z,10Z,13Z,16Z,19Z)/24:0) (SMP0073079); De Novo Triacylglycerol Biosynthesis TG(14:0/22:5(7Z,10Z,13Z,16Z,19Z)/24:1(15Z)) (SMP0073080); De Novo Triacylglycerol Biosynthesis TG(14:0/22:6(4Z,7Z,10Z,13Z,16Z,19Z)/22:6(4Z,7Z,10Z,13Z,16Z,19Z)) (SMP0073081); De Novo Triacylglycerol Biosynthesis TG(14:0/22:6(4Z,7Z,10Z,13Z,16Z,19Z)/24:0) (SMP0073082); De Novo Triacylglycerol Biosynthesis TG(14:0/22:6(4Z,7Z,10Z,13Z,16Z,19Z)/24:1(15Z)) (SMP0073083); De Novo Triacylglycerol Biosynthesis TG(14:0/24:0/24:0) (SMP0073084); De Novo Triacylglycerol Biosynthesis TG(14:0/24:0/24:1(15Z)) (SMP0073085); De Novo Triacylglycerol Biosynthesis TG(14:0/24:1(15Z)/24:1(15Z)) (SMP0073086); De Novo Triacylglycerol Biosynthesis TG(14:1(9Z)/14:1(9Z)/14:1(9Z)) (SMP0073087); De Novo Triacylglycerol Biosynthesis TG(14:1(9Z)/14:1(9Z)/15:0) (SMP0073088); De Novo Triacylglycerol Biosynthesis TG(14:1(9Z)/14:1(9Z)/16:0) (SMP0073089); De Novo Triacylglycerol Biosynthesis TG(14:1(9Z)/14:1(9Z)/16:1(9Z)) (SMP0073090); De Novo Triacylglycerol Biosynthesis TG(14:1(9Z)/14:1(9Z)/18:0) (SMP0073091); De Novo Triacylglycerol Biosynthesis TG(14:1(9Z)/14:1(9Z)/18:1(11Z)) (SMP0073092); De Novo Triacylglycerol Biosynthesis TG(14:1(9Z)/14:1(9Z)/18:1(9Z)) (SMP0073093); De Novo Triacylglycerol Biosynthesis TG(14:1(9Z)/14:1(9Z)/18:2(9Z,12Z)) (SMP0073094); De Novo Triacylglycerol Biosynthesis TG(14:1(9Z)/14:1(9Z)/18:3(6Z,9Z,12Z)) (SMP0073095); De Novo Triacylglycerol Biosynthesis TG(14:1(9Z)/14:1(9Z)/18:3(9Z,12Z,15Z)) (SMP0073096); De Novo Triacylglycerol Biosynthesis TG(14:1(9Z)/14:1(9Z)/18:4(6Z,9Z,12Z,15Z)) (SMP0073097); De Novo Triacylglycerol Biosynthesis TG(14:1(9Z)/14:1(9Z)/20:0) (SMP0073098); De Novo Triacylglycerol Biosynthesis TG(14:1(9Z)/14:1(9Z)/20:1(11Z)) (SMP0073099); De Novo Triacylglycerol Biosynthesis TG(14:1(9Z)/14:1(9Z)/20:2(11Z,14Z)) (SMP0073100); De Novo Triacylglycerol Biosynthesis TG(14:1(9Z)/14:1(9Z)/20:3(5Z,8Z,11Z)) (SMP0073101); De Novo Triacylglycerol Biosynthesis TG(14:1(9Z)/14:1(9Z)/20:3(8Z,11Z,14Z)) (SMP0073102); De Novo Triacylglycerol Biosynthesis TG(14:1(9Z)/14:1(9Z)/20:4(5Z,8Z,11Z,14Z)) (SMP0073103); De Novo Triacylglycerol Biosynthesis TG(14:1(9Z)/14:1(9Z)/20:4(8Z,11Z,14Z,17Z)) (SMP0073104); De Novo Triacylglycerol Biosynthesis TG(14:1(9Z)/14:1(9Z)/20:5(5Z,8Z,11Z,14Z,17Z)) (SMP0073105); De Novo Triacylglycerol Biosynthesis TG(14:1(9Z)/14:1(9Z)/22:0) (SMP0073106); De Novo Triacylglycerol Biosynthesis TG(14:1(9Z)/14:1(9Z)/22:1(13Z)) (SMP0073107); De Novo Triacylglycerol Biosynthesis TG(14:1(9Z)/14:1(9Z)/22:2(13Z,16Z)) (SMP0073108); De Novo Triacylglycerol Biosynthesis TG(14:1(9Z)/14:1(9Z)/22:4(7Z,10Z,13Z,16Z)) (SMP0073109); De Novo Triacylglycerol Biosynthesis TG(14:1(9Z)/14:1(9Z)/22:5(4Z,7Z,10Z,13Z,16Z)) (SMP0073110); De Novo Triacylglycerol Biosynthesis TG(14:1(9Z)/14:1(9Z)/22:5(7Z,10Z,13Z,16Z,19Z)) (SMP0073111); De Novo Triacylglycerol Biosynthesis TG(14:1(9Z)/14:1(9Z)/22:6(4Z,7Z,10Z,13Z,16Z,19Z)) (SMP0073112); De Novo Triacylglycerol Biosynthesis TG(14:1(9Z)/14:1(9Z)/24:0) (SMP0073113); De Novo Triacylglycerol Biosynthesis TG(14:1(9Z)/14:1(9Z)/24:1(15Z)) (SMP0073114); De Novo Triacylglycerol Biosynthesis TG(14:1(9Z)/15:0/15:0) (SMP0073115); De Novo Triacylglycerol Biosynthesis TG(14:1(9Z)/15:0/16:0) (SMP0073116); De Novo Triacylglycerol Biosynthesis TG(14:1(9Z)/15:0/16:1(9Z)) (SMP0073117); De Novo Triacylglycerol Biosynthesis TG(14:1(9Z)/15:0/18:0) (SMP0073118); De Novo Triacylglycerol Biosynthesis TG(14:1(9Z)/15:0/18:1(11Z)) (SMP0073119); De Novo Triacylglycerol Biosynthesis TG(14:1(9Z)/15:0/18:1(9Z)) (SMP0073120); De Novo Triacylglycerol Biosynthesis TG(14:1(9Z)/15:0/18:2(9Z,12Z)) (SMP0073121); De Novo Triacylglycerol Biosynthesis TG(14:1(9Z)/15:0/18:3(6Z,9Z,12Z)) (SMP0073122); De Novo Triacylglycerol Biosynthesis TG(14:1(9Z)/15:0/18:3(9Z,12Z,15Z)) (SMP0073123); De Novo Triacylglycerol Biosynthesis TG(14:1(9Z)/15:0/18:4(6Z,9Z,12Z,15Z)) (SMP0073124); De Novo Triacylglycerol Biosynthesis TG(14:1(9Z)/15:0/20:0) (SMP0073125); De Novo Triacylglycerol Biosynthesis TG(14:1(9Z)/15:0/20:1(11Z)) (SMP0073126); De Novo Triacylglycerol Biosynthesis TG(14:1(9Z)/15:0/20:2(11Z,14Z)) (SMP0073127); De Novo Triacylglycerol Biosynthesis TG(14:1(9Z)/15:0/20:3(5Z,8Z,11Z)) (SMP0073128); De Novo Triacylglycerol Biosynthesis TG(14:1(9Z)/15:0/20:3(8Z,11Z,14Z)) (SMP0073129); De Novo Triacylglycerol Biosynthesis TG(14:1(9Z)/15:0/20:4(5Z,8Z,11Z,14Z)) (SMP0073130); De Novo Triacylglycerol Biosynthesis TG(14:1(9Z)/15:0/20:4(8Z,11Z,14Z,17Z)) (SMP0073131); De Novo Triacylglycerol Biosynthesis TG(14:1(9Z)/15:0/20:5(5Z,8Z,11Z,14Z,17Z)) (SMP0073132); De Novo Triacylglycerol Biosynthesis TG(14:1(9Z)/15:0/22:0) (SMP0073133); De Novo Triacylglycerol Biosynthesis TG(14:1(9Z)/15:0/22:1(13Z)) (SMP0073134); De Novo Triacylglycerol Biosynthesis TG(14:1(9Z)/15:0/22:2(13Z,16Z)) (SMP0073135); De Novo Triacylglycerol Biosynthesis TG(14:1(9Z)/15:0/22:4(7Z,10Z,13Z,16Z)) (SMP0073136); De Novo Triacylglycerol Biosynthesis TG(14:1(9Z)/15:0/22:5(4Z,7Z,10Z,13Z,16Z)) (SMP0073137); De Novo Triacylglycerol Biosynthesis TG(14:1(9Z)/15:0/22:5(7Z,10Z,13Z,16Z,19Z)) (SMP0073138); De Novo Triacylglycerol Biosynthesis TG(14:1(9Z)/15:0/22:6(4Z,7Z,10Z,13Z,16Z,19Z)) (SMP0073139); De Novo Triacylglycerol Biosynthesis TG(14:1(9Z)/15:0/24:0) (SMP0073140); De Novo Triacylglycerol Biosynthesis TG(14:1(9Z)/15:0/24:1(15Z)) (SMP0073141); De Novo Triacylglycerol Biosynthesis TG(14:1(9Z)/16:0/16:0) (SMP0073142); De Novo Triacylglycerol Biosynthesis TG(14:1(9Z)/16:0/16:1(9Z)) (SMP0073143); De Novo Triacylglycerol Biosynthesis TG(14:1(9Z)/16:0/18:0) (SMP0073144); De Novo Triacylglycerol Biosynthesis TG(14:1(9Z)/16:0/18:1(11Z)) (SMP0073145); De Novo Triacylglycerol Biosynthesis TG(14:1(9Z)/16:0/18:1(9Z)) (SMP0073146); De Novo Triacylglycerol Biosynthesis TG(14:1(9Z)/16:0/18:2(9Z,12Z)) (SMP0073147); De Novo Triacylglycerol Biosynthesis TG(14:1(9Z)/16:0/18:3(6Z,9Z,12Z)) (SMP0073148); De Novo Triacylglycerol Biosynthesis TG(14:1(9Z)/16:0/18:3(9Z,12Z,15Z)) (SMP0073149); De Novo Triacylglycerol Biosynthesis TG(14:1(9Z)/16:0/18:4(6Z,9Z,12Z,15Z)) (SMP0073150); De Novo Triacylglycerol Biosynthesis TG(14:1(9Z)/16:0/20:0) (SMP0073151); De Novo Triacylglycerol Biosynthesis TG(14:1(9Z)/16:0/20:1(11Z)) (SMP0073152); De Novo Triacylglycerol Biosynthesis TG(14:1(9Z)/16:0/20:2(11Z,14Z)) (SMP0073153); De Novo Triacylglycerol Biosynthesis TG(14:1(9Z)/16:0/20:3(5Z,8Z,11Z)) (SMP0073154); De Novo Triacylglycerol Biosynthesis TG(14:1(9Z)/16:0/20:3(8Z,11Z,14Z)) (SMP0073155); De Novo Triacylglycerol Biosynthesis TG(14:1(9Z)/16:0/20:4(5Z,8Z,11Z,14Z)) (SMP0073156); De Novo Triacylglycerol Biosynthesis TG(14:1(9Z)/16:0/20:4(8Z,11Z,14Z,17Z)) (SMP0073157); De Novo Triacylglycerol Biosynthesis TG(14:1(9Z)/16:0/20:5(5Z,8Z,11Z,14Z,17Z)) (SMP0073158); De Novo Triacylglycerol Biosynthesis TG(14:1(9Z)/16:0/22:0) (SMP0073159); De Novo Triacylglycerol Biosynthesis TG(14:1(9Z)/16:0/22:1(13Z)) (SMP0073160); De Novo Triacylglycerol Biosynthesis TG(14:1(9Z)/16:0/22:2(13Z,16Z)) (SMP0073161); De Novo Triacylglycerol Biosynthesis TG(14:1(9Z)/16:0/22:4(7Z,10Z,13Z,16Z)) (SMP0073162); De Novo Triacylglycerol Biosynthesis TG(14:1(9Z)/16:0/22:5(4Z,7Z,10Z,13Z,16Z)) (SMP0073163); De Novo Triacylglycerol Biosynthesis TG(14:1(9Z)/16:0/22:5(7Z,10Z,13Z,16Z,19Z)) (SMP0073164); De Novo Triacylglycerol Biosynthesis TG(14:1(9Z)/16:0/22:6(4Z,7Z,10Z,13Z,16Z,19Z)) (SMP0073165); De Novo Triacylglycerol Biosynthesis TG(14:1(9Z)/16:0/24:0) (SMP0073166); De Novo Triacylglycerol Biosynthesis TG(14:1(9Z)/16:0/24:1(15Z)) (SMP0073167); De Novo Triacylglycerol Biosynthesis TG(14:1(9Z)/16:1(9Z)/16:1(9Z)) (SMP0073168); De Novo Triacylglycerol Biosynthesis TG(14:1(9Z)/16:1(9Z)/18:0) (SMP0073169); De Novo Triacylglycerol Biosynthesis TG(14:1(9Z)/16:1(9Z)/18:1(11Z)) (SMP0073170); De Novo Triacylglycerol Biosynthesis TG(14:1(9Z)/16:1(9Z)/18:1(9Z)) (SMP0073171); De Novo Triacylglycerol Biosynthesis TG(14:1(9Z)/16:1(9Z)/18:2(9Z,12Z)) (SMP0073172); De Novo Triacylglycerol Biosynthesis TG(14:1(9Z)/16:1(9Z)/18:3(6Z,9Z,12Z)) (SMP0073173); De Novo Triacylglycerol Biosynthesis TG(14:1(9Z)/16:1(9Z)/18:3(9Z,12Z,15Z)) (SMP0073174); De Novo Triacylglycerol Biosynthesis TG(14:1(9Z)/16:1(9Z)/18:4(6Z,9Z,12Z,15Z)) (SMP0073175); De Novo Triacylglycerol Biosynthesis TG(14:1(9Z)/16:1(9Z)/20:0) (SMP0073176); De Novo Triacylglycerol Biosynthesis TG(14:1(9Z)/16:1(9Z)/20:1(11Z)) (SMP0073177); De Novo Triacylglycerol Biosynthesis TG(14:1(9Z)/16:1(9Z)/20:2(11Z,14Z)) (SMP0073178); De Novo Triacylglycerol Biosynthesis TG(14:1(9Z)/16:1(9Z)/20:3(5Z,8Z,11Z)) (SMP0073179); De Novo Triacylglycerol Biosynthesis TG(14:1(9Z)/16:1(9Z)/20:3(8Z,11Z,14Z)) (SMP0073180); De Novo Triacylglycerol Biosynthesis TG(14:1(9Z)/16:1(9Z)/20:4(5Z,8Z,11Z,14Z)) (SMP0073181); De Novo Triacylglycerol Biosynthesis TG(14:1(9Z)/16:1(9Z)/20:4(8Z,11Z,14Z,17Z)) (SMP0073182); De Novo Triacylglycerol Biosynthesis TG(14:1(9Z)/16:1(9Z)/20:5(5Z,8Z,11Z,14Z,17Z)) (SMP0073183); De Novo Triacylglycerol Biosynthesis TG(14:1(9Z)/16:1(9Z)/22:0) (SMP0073184); De Novo Triacylglycerol Biosynthesis TG(14:1(9Z)/16:1(9Z)/22:1(13Z)) (SMP0073185); De Novo Triacylglycerol Biosynthesis TG(14:1(9Z)/16:1(9Z)/22:2(13Z,16Z)) (SMP0073186); De Novo Triacylglycerol Biosynthesis TG(14:1(9Z)/16:1(9Z)/22:4(7Z,10Z,13Z,16Z)) (SMP0073187); De Novo Triacylglycerol Biosynthesis TG(14:1(9Z)/16:1(9Z)/22:5(4Z,7Z,10Z,13Z,16Z)) (SMP0073188); De Novo Triacylglycerol Biosynthesis TG(14:1(9Z)/16:1(9Z)/22:5(7Z,10Z,13Z,16Z,19Z)) (SMP0073189); De Novo Triacylglycerol Biosynthesis TG(14:1(9Z)/16:1(9Z)/22:6(4Z,7Z,10Z,13Z,16Z,19Z)) (SMP0073190); De Novo Triacylglycerol Biosynthesis TG(14:1(9Z)/16:1(9Z)/24:0) (SMP0073191); De Novo Triacylglycerol Biosynthesis TG(14:1(9Z)/16:1(9Z)/24:1(15Z)) (SMP0073192); De Novo Triacylglycerol Biosynthesis TG(14:1(9Z)/18:0/18:0) (SMP0073193); De Novo Triacylglycerol Biosynthesis TG(14:1(9Z)/18:0/18:1(11Z)) (SMP0073194); De Novo Triacylglycerol Biosynthesis TG(14:1(9Z)/18:0/18:1(9Z)) (SMP0073195); De Novo Triacylglycerol Biosynthesis TG(14:1(9Z)/18:0/18:2(9Z,12Z)) (SMP0073196); De Novo Triacylglycerol Biosynthesis TG(14:1(9Z)/18:0/18:3(6Z,9Z,12Z)) (SMP0073197); De Novo Triacylglycerol Biosynthesis TG(14:1(9Z)/18:0/18:3(9Z,12Z,15Z)) (SMP0073198); De Novo Triacylglycerol Biosynthesis TG(14:1(9Z)/18:0/18:4(6Z,9Z,12Z,15Z)) (SMP0073199); De Novo Triacylglycerol Biosynthesis TG(14:1(9Z)/18:0/20:0) (SMP0073200); De Novo Triacylglycerol Biosynthesis TG(14:1(9Z)/18:0/20:1(11Z)) (SMP0073201); De Novo Triacylglycerol Biosynthesis TG(14:1(9Z)/18:0/20:2(11Z,14Z)) (SMP0073202); De Novo Triacylglycerol Biosynthesis TG(14:1(9Z)/18:0/20:3(5Z,8Z,11Z)) (SMP0073203); De Novo Triacylglycerol Biosynthesis TG(14:1(9Z)/18:0/20:3(8Z,11Z,14Z)) (SMP0073204); De Novo Triacylglycerol Biosynthesis TG(14:1(9Z)/18:0/20:4(5Z,8Z,11Z,14Z)) (SMP0073205); De Novo Triacylglycerol Biosynthesis TG(14:1(9Z)/18:0/20:4(8Z,11Z,14Z,17Z)) (SMP0073206); De Novo Triacylglycerol Biosynthesis TG(14:1(9Z)/18:0/20:5(5Z,8Z,11Z,14Z,17Z)) (SMP0073207); De Novo Triacylglycerol Biosynthesis TG(14:1(9Z)/18:0/22:0) (SMP0073208); De Novo Triacylglycerol Biosynthesis TG(14:1(9Z)/18:0/22:1(13Z)) (SMP0073209); De Novo Triacylglycerol Biosynthesis TG(14:1(9Z)/18:0/22:2(13Z,16Z)) (SMP0073210); De Novo Triacylglycerol Biosynthesis TG(14:1(9Z)/18:0/22:4(7Z,10Z,13Z,16Z)) (SMP0073211); De Novo Triacylglycerol Biosynthesis TG(14:1(9Z)/18:0/22:5(4Z,7Z,10Z,13Z,16Z)) (SMP0073212); De Novo Triacylglycerol Biosynthesis TG(14:1(9Z)/18:0/22:5(7Z,10Z,13Z,16Z,19Z)) (SMP0073213); De Novo Triacylglycerol Biosynthesis TG(14:1(9Z)/18:0/22:6(4Z,7Z,10Z,13Z,16Z,19Z)) (SMP0073214); De Novo Triacylglycerol Biosynthesis TG(14:1(9Z)/18:0/24:0) (SMP0073215); De Novo Triacylglycerol Biosynthesis TG(14:1(9Z)/18:0/24:1(15Z)) (SMP0073216); De Novo Triacylglycerol Biosynthesis TG(14:1(9Z)/18:1(11Z)/18:1(11Z)) (SMP0073217); De Novo Triacylglycerol Biosynthesis TG(14:1(9Z)/18:1(11Z)/18:1(9Z)) (SMP0073218); De Novo Triacylglycerol Biosynthesis TG(14:1(9Z)/18:1(11Z)/18:2(9Z,12Z)) (SMP0073219); De Novo Triacylglycerol Biosynthesis TG(14:1(9Z)/18:1(11Z)/18:3(6Z,9Z,12Z)) (SMP0073220); De Novo Triacylglycerol Biosynthesis TG(14:1(9Z)/18:1(11Z)/18:3(9Z,12Z,15Z)) (SMP0073221); De Novo Triacylglycerol Biosynthesis TG(14:1(9Z)/18:1(11Z)/18:4(6Z,9Z,12Z,15Z)) (SMP0073222); De Novo Triacylglycerol Biosynthesis TG(14:1(9Z)/18:1(11Z)/20:0) (SMP0073223); De Novo Triacylglycerol Biosynthesis TG(14:1(9Z)/18:1(11Z)/20:1(11Z)) (SMP0073224); De Novo Triacylglycerol Biosynthesis TG(14:1(9Z)/18:1(11Z)/20:2(11Z,14Z)) (SMP0073225); De Novo Triacylglycerol Biosynthesis TG(14:1(9Z)/18:1(11Z)/20:3(5Z,8Z,11Z)) (SMP0073226)